Pathway: siroheme biosynthesis
Organism: Azotobacter vinelandii (strain DJ / ATCC BAA-1303)

Class: Porphyrin-containing compound metabolism

Sub-pathway: precorrin-2 from uroporphyrinogen III
Step 1 of 1: Siroheme synthase, gene cysG (Avin_28170), UniProt C1DKY7, EC 2.1.1.107, 1.3.1.76, 4.99.1.4
  uroporphyrinogen III + 2 S-adenosyl-L-methionine = precorrin-2 + 2 S-adenosyl-L-homocysteine + H(+) [RHEA:32459]
  precorrin-2 + NAD(+) = sirohydrochlorin + NADH + 2 H(+) [RHEA:15613]
  siroheme + 2 H(+) = sirohydrochlorin + Fe(2+) [RHEA:24360]
  Function: Multifunctional enzyme that catalyzes the SAM-dependent methylations of uroporphyrinogen III at position C-2 and C-7 to form precorrin-2 via precorrin-1. Then it catalyzes the NAD-dependent ring dehydrogenation of precorrin-2 to yield sirohydrochlorin. Finally, it catalyzes the ferrochelation of sirohydrochlorin to yield siroheme.
  Evidence for the pathway: by sequence model

Sub-pathway: sirohydrochlorin from precorrin-2
Step 1 of 1: Siroheme synthase, gene cysG (Avin_28170), UniProt C1DKY7, EC 2.1.1.107, 1.3.1.76, 4.99.1.4
  uroporphyrinogen III + 2 S-adenosyl-L-methionine = precorrin-2 + 2 S-adenosyl-L-homocysteine + H(+) [RHEA:32459]
  precorrin-2 + NAD(+) = sirohydrochlorin + NADH + 2 H(+) [RHEA:15613]
  siroheme + 2 H(+) = sirohydrochlorin + Fe(2+) [RHEA:24360]
  Evidence for the pathway: by sequence model

Sub-pathway: siroheme from sirohydrochlorin
Step 1 of 1: Siroheme synthase, gene cysG (Avin_28170), UniProt C1DKY7, EC 2.1.1.107, 1.3.1.76, 4.99.1.4
  uroporphyrinogen III + 2 S-adenosyl-L-methionine = precorrin-2 + 2 S-adenosyl-L-homocysteine + H(+) [RHEA:32459]
  precorrin-2 + NAD(+) = sirohydrochlorin + NADH + 2 H(+) [RHEA:15613]
  siroheme + 2 H(+) = sirohydrochlorin + Fe(2+) [RHEA:24360]
  Evidence for the pathway: by sequence model
